MNXR195609: 5,6-Dihydrothymine:NAD+ oxidoreductase

Reaction: NADH + Thymine + H(+) = 5,6-dihydrothymine + NAD(+)
Mass and charge balanced.
EC numbers: 1.3.1.1 (dihydrouracil dehydrogenase (NAD(+)))

The same reaction in each source database:
- ModelSEED rxn01027 (5,6-Dihydrothymine:NAD+ oxidoreductase; 5,6-dihydropyrimidine:NAD+ oxidoreductase; 5,6-dihydrothymine:NAD+ oxidoreductase; R01414; dihydropyrimidine dehydrogenase; dihydropyrimidine dehydrogenase (NAD+); dihydrothymine dehydrogenase; dihydrouracil dehydrogenase (NAD+); pyrimidine reductase; thymine reductase; uracil reductase): NAD + Dihydrothymine = NADH + H+ + Thymine
